Selenocysteinyl-tRNA(Sec) biosynthesis in Alkaliphilus metalliredigens (strain QYMF)

Class: Aminoacyl-tRNA biosynthesis

Sub-pathway: L-seryl-tRNA(Sec) from L-serine and tRNA(Sec)
Step 1 of 1: Serine--tRNA ligase, gene serS (Amet_0024), UniProt A6TJ99, EC 6.1.1.11
  tRNA(Ser) + L-serine + ATP = L-seryl-tRNA(Ser) + AMP + diphosphate + H(+) [RHEA:12292]
  tRNA(Sec) + L-serine + ATP = L-seryl-tRNA(Sec) + AMP + diphosphate + H(+) [RHEA:42580]
  Location: Cytoplasm
  Evidence for the pathway: by sequence model

Sub-pathway: selenocysteinyl-tRNA(Sec) from L-seryl-tRNA(Sec) (bacterial route)
Step 1 of 1: L-seryl-tRNA(Sec) selenium transferase, gene selA (Amet_2323), UniProt A6TQL2, EC 2.9.1.1
  L-seryl-tRNA(Sec) + selenophosphate + H(+) = L-selenocysteinyl-tRNA(Sec) + phosphate [RHEA:22728]
  Cofactors: pyridoxal 5'-phosphate
  Location: Cytoplasm
  Function: Converts seryl-tRNA(Sec) to selenocysteinyl-tRNA(Sec) required for selenoprotein biosynthesis.
  Evidence for the pathway: by sequence model
